A compound

## Properties
* Formula: C11H16N5O7P(C5H8O6PR)n(C5H8O6PR)n

This compound is rRNA containing a single residue of 2'-O-methyladenosine.
KEGG compound C04779

## Cross-references
* PubChem: 7343
* ChEBI: 15731
